Organism: Homo sapiens
Source: scConnect, family

Members (9):
- CLCN1, CLCN2, CLCN3, CLCN4, CLCN5, CLCN6, CLCN7, CLCNKA, CLCNKB

Category: ClC family